MNXR99864: Glycerol-3-phosphate: acyl-ACP acyltransferase (18:1(9Z))

Reaction: 1-octadec-9-enoyl-sn-glycerol 3-phosphate (MNXM145555) + acyl carrier protein = Cis-octadec-9-enoyl-[acyl-carrier protein] ((9Z)-n-C18:1) (MNXM146128) + sn-glycerol 3-phosphate (MNXM66)
Not balanced or not checked.
Compounds:
- 1-octadec-9-enoyl-sn-glycerol 3-phosphate (MNXM145555; biggM:1odec9eg3p)
- acyl carrier protein (named as in the source reaction)
- Cis-octadec-9-enoyl-[acyl-carrier protein] ((9Z)-n-C18:1) (MNXM146128; biggM:octe9ACP)
- sn-glycerol 3-phosphate (MNXM66; chebi:57597), C3H7O6P, charge -2, SMILES O=P([O-])([O-])OC[C@H](O)CO

The same reaction in each source database:
- BiGG G3PAT1819Z_1 (Glycerol-3-phosphate: acyl-ACP acyltransferase (18:1(9Z))): Acyl carrier protein + 1-octadec-9-enoyl-sn-glycerol 3-phosphate = Glycerol 3-phosphate + Cis-octadec-9-enoyl-[acyl-carrier protein] ((9Z)-n-C18:1)
- BiGG G3PAT1819Zh (Glycerol-3-phosphate acyltransferase ((9Z)-C18:1)): 1-octadec-9-enoyl-sn-glycerol 3-phosphate + Acyl carrier protein = Glycerol 3-phosphate + Cis-octadec-9-enoyl-[acyl-carrier protein] ((9Z)-n-C18:1)
